MNXR160577: Transport of Phosphatidyl Glycerol Phosphate, Mitochondrial

Reaction: Phosphatidyl glycerol phosphate (homo sapiens) [side 1] = Phosphatidyl glycerol phosphate (homo sapiens) [side 2]
Mass and charge balanced. Transport between compartments.
Compounds:
- Phosphatidyl glycerol phosphate (homo sapiens) (MNXM1107735; biggM:pgp_hs), C8H11O13P2*2, charge -3, SMILES [*]C(=O)OCC(COP(=O)([O-])OCC(O)COP(=O)([O-])[O-])OC([*])=O

The same reaction in each source database:
- BiGG PGP_hs_tm (Transport of Phosphatidyl Glycerol Phosphate, Mitochondrial): Phosphatidyl glycerol phosphate (homo sapiens) [cytosol] = Phosphatidyl glycerol phosphate (homo sapiens) [mitochondrion]
